Automatic matches of the figure's words to Homo sapiens gene names (unchecked): HMGB1, TLR4, HT, AIC, CXCL1, CXCL2, CCL2

Caption: Renal epithelial-immune cell interactions in sterile inflammation. Injury to PTs triggers the release of DAMPs such as UDP-Glc, which accumulates in the CD and activates apical P2Y14 receptors on A-ICs. This activation stimulates downstream signaling pathways and induces the production of proinflammatory chemokines (IL-1β, CXCL1, CXCL2, and CCL2), promoting leukocyte recruitment and renal inflammation. In parallel, ATP released from injured tubules or immune cells activates P2X7 receptors on both epithelial and immune cells, amplifying cytokine release. Damaged PTs also upregulate KIM-1 and become semiprofessional phagocytes capable of engulfing apoptotic or necrotic debris. By inhibiting NF-κB signaling, KIM-1 helps limit DAMP release and restrain excessive inflammation. Conversely, ATP-induced activation of P2Y2 receptors in renal tubular cells exerts protective effects, reducing tubular apoptosis and inflammation. In addition, HMGB1 released by necrotic tubules binds to TLR4 on neutrophils, inducing neutrophil NET formation and further epithelial injury. A-ICs, type A intercalated cells; ATP, adenosine triphosphate; CCL2, chemokine (C-C motif) ligand 2; CD, collecting duct; CXCL1, chemokine (C-X-C motif) ligand 1; CXCL2, chemokine (C-X-C motif) ligand 2; DAMPs, damage-associated molecular patterns; HMGB1, high-mobility group box 1; IL-1β, interleukin-1 beta; KIM-1, kidney injury molecule-1; NET, neutrophil extracellular trap; NF-κB, nuclear factor kappa-light-chain-enhancer of activated B cells; P2X7, purinergic receptor X7; P2Y14, purinergic receptor Y14; P2Y2, purinergic receptor Y2; PTs, proximal tubules; TLR4, Toll-like receptor 4; UDP-Glc, uridine diphosphate-glucose
Paper: Molecular mechanisms of acute inflammation: systemic responses and kidney-specific pathophysiology. Forough Chelangarimiyandoab, et al. Function (Oxf). 2026 Feb 1;7(1). PMC12790851, F4
Pathway figure: Renal epithelial-immune cell interactions in sterile inflammation
